Reaction: 3-(phenyl)propanoate:electron-transfer flavoprotein 2,3-oxidoreductase
KEGG reaction R12535

## Equation
Phenylpropanoate + Electron-transferring flavoprotein <=> trans-Cinnamate + Reduced electron-transferring flavoprotein

## Compounds
* trans-Cinnamate (C00423, C9H8O2)
* Electron-transferring flavoprotein (C04253)
* Reduced electron-transferring flavoprotein (C04570)
* Phenylpropanoate (C05629, C9H10O2)

## Substrate-product pairs
* trans-Cinnamate / Phenylpropanoate (RC00669)

## Enzymes
* 3-(aryl)acrylate reductase (EC 1.3.8.15)

## Cross-references
* RHEA: 59999
